Relations of Homo sapiens WBP2 in Comparative Toxicogenomics Database, through Pathway Commons
This database curates links between chemicals and genes. Its gene-to-gene pairs are inferred by rule, often only because both genes are linked to the same chemical, so the cited papers may not show a direct effect.

WBP2 has its state changed by OGA.
WBP2 is affected by 4,4'-sulfonyldiphenol [PMID 34186270]; Bisphenol B [PMID 34186270]; Delta(9)-tetrahydrocannabinol [PMID 29691375]; N(alpha)-methyl-L-tryptophan [PMID 31054353]; Selenium [PMID 19244175]; Vitamin E [PMID 19244175]; acetylsalicylic acid [PMID 15928584]; acrylamide [PMID 32763439]; all-trans-retinoic acid [PMID 33167477]; aristolochic acid A [PMID 33212167]; benzo[a]pyrene [PMID 27901495]; bisphenol A [PMID 21786754, 30903817, 34186270]; cadmium atom [PMID 35301059]; chloropicrin [PMID 26352163]; cisplatin [PMID 27392435]; cobalt dichloride [PMID 19320972]; cyclosporin A [PMID 20106945, 25562108, 27989131]; dicrotophos [PMID 28302478]; enzyme inhibitor [PMID 23301498]; ivermectin [PMID 32959892]; paracetamol [PMID 22230336, 26690555]; silicon dioxide [PMID 25895662]; temozolomide [PMID 31758290]; valproic acid [PMID 29154799].